vorozole
Gallus gallus, Comparative Toxicogenomics Database, MeSH C060523

Vorozole results in increased expression of protein:
- CYP1A1, CYP2C18, CYP2C23A (PMID 16714371)

Vorozole results in increased expression of mRNA:
- CYP1A1, CYP2C23A (PMID 16714371)

Vorozole results in decreased activity of protein:
- CYP19A1 (PMID 16714371)

Interactions in context:
- vorozole promotes the reaction [CYP1A1 protein affects the metabolism of Arachidonic Acid] (PMID 16714371)
